Exchange in Escherichia coli UTI89
Subsystem of iUTI89_1310, a genome-scale metabolic model of Escherichia coli UTI89. It holds 3 reactions and 3 genes.

1. Glutathione peridoxase, EC 1.11.1.9
   2 Reduced glutathione + Hydrogen peroxide -> Oxidized glutathione + 2 H2O  (cytosol)
   Genes: btuE

2. O-acetyl-L-serine sulfhydrylase, EC 2.5.1.47
   O-Acetyl-L-serine + Thiosulfate -> Acetate + S-Sulfo-L-cysteine  (cytosol)
   Genes: cysM

3. Agmatine/putrescine antiporter (periplasm)
   Agmatine [periplasm] + Putrescine [cytosol] <-> Agmatine [cytosol] + Putrescine [periplasm]
   Genes: pheP

Genes: btuE, cysM, pheP